Compound: Lycomarasmine B
KEGG compound C08496
Also called: Lycomarasmine

## Properties
Formula: C9H15N3O7
Exact mass: 277.091
Mol weight: 277.2313

## Cross-references
CAS: 7611-43-0
PubChem: 10689
ChEBI: 6594
NIKKAJI: J15.391E
